MNXR194095: reaction in the MetaNetX namespace

Reaction: AH2 + 9,10-dihydroxy-7-methoxy-3-(2-oxopropyl)-1H-benzo[g]isochromen-1-one = A + (3S)-9,10-dihydroxy-7-methoxy-3-(2-oxopropyl)-1H,3H,4H-naphtho[2,3-c]pyran-1-one
Not balanced or not checked.
Compounds:
- AH2 (MNXM1105763; chebi:17499), H4*, charge 0, SMILES [H][*]([H])([H])[H]
- 9,10-dihydroxy-7-methoxy-3-(2-oxopropyl)-1H-benzo[g]isochromen-1-one (MNXM748197; chebi:146010), C17H14O6, charge 0, SMILES COC1=CC(O)=C2C(=C1)C=C1C=C(CC(C)=O)OC(=O)C1=C2O
- A (MNXM35; chebi:13193), H4*, charge 0, SMILES [H][*]([H])([H])[H]
- (3S)-9,10-dihydroxy-7-methoxy-3-(2-oxopropyl)-1H,3H,4H-naphtho[2,3-c]pyran-1-one (MNXM748198; chebi:146011), C17H16O6, charge 0, SMILES COC1=CC(O)=C2C(=C1)C=C1C[C@@H](CC(C)=O)OC(=O)C1=C2O

The same reaction in each source database:
- Rhea 62880: 9,10-dihydroxy-7-methoxy-3-(2-oxopropyl)-1H-benzo[g]isochromen-1-one + AH2 = (3S)-9,10-dihydroxy-7-methoxy-3-(2-oxopropyl)-1H,3H,4H-naphtho[2,3-c]pyran-1-one + A
